# renalase
EC 1.6.3.5
Class: Oxidoreductases > Acting on NADH or NADPH > With oxygen as acceptor
Systematic name: dihydro-NAD(P):oxygen oxidoreductase (H2O2-forming)
Also called: alphaNAD(P)H oxidase/anomerase (incorrect); NAD(P)H:oxygen oxidoreductase (H2O2-forming, epimerising) (incorrect)

Reaction
  (1) 1,2-dihydro-beta-NAD(P) + H+ + O2 = beta-NAD(P)+ + H2O2
  (2) 1,6-dihydro-beta-NAD(P) + H+ + O2 = beta-NAD(P)+ + H2O2

Reactions in KEGG
  alpha-NADH + H+ + Oxygen <=> NAD+ + Hydrogen peroxide (R10635)
  alpha-NADPH + H+ + Oxygen <=> NADP+ + Hydrogen peroxide (R10636)
  1,2-Dihydro-beta-NAD + H+ + Oxygen <=> NAD+ + Hydrogen peroxide (R11504)
  1,6-Dihydro-beta-NAD + H+ + Oxygen <=> NAD+ + Hydrogen peroxide (R11505)

Substrates
  1,2-dihydro-beta-NAD; H+; O2; 1,6-dihydro-beta-NAD

Products
  beta-NAD+; beta-NADP+; H2O2

Comment
  Requires FAD. Renalase, previously thought to be a hormone, is a flavoprotein secreted into the blood by the kidney that oxidizes the 1,2-dihydro- and 1,6-dihydro- isomeric forms of beta-NAD(P)H back to beta-NAD(P)+. These isomeric forms, generated by nonspecific reduction of beta-NAD(P)+ or by tautomerization of beta-NAD(P)H, are potent inhibitors of primary metabolism dehydrogenases and pose a threat to normal respiration.

Orthologs
  renalase (RNLS, K18208): human RNLS; Arabidopsis AT1G55980, AT1G56000

History
  EC 1.6.3.5 created 2014, modified 2015

References
  Xu J et al. Renalase is a novel, soluble monoamine oxidase that regulates cardiac function and blood pressure. J Clin Invest 115:1275-80 (2005) PMID:15841207
  Beaupre BA et al. Metabolic function for human renalase: oxidation of isomeric forms of beta-NAD(P)H that are inhibitory to primary metabolism. Biochemistry 54:795-806 (2015) PMID:25531177
